Automatic matches of the figure's words to Homo sapiens gene names (unchecked): AN, NOD2, MCU, FADD, APP, FH

Caption: The NOD-like receptor signalling pathway KEGG plot of pathways associated with DNT
Paper: Single-Cell Transcriptome Reveals the Heterogeneity of T Cells in Mice with Systemic Lupus Erythematosus and Neuronal Inflammation. Zhijie Shi, et al. J Inflamm Res. 2024;17(NA). PMC11675326, F19
Pathway figure: Single-Cell Transcriptome Reveals the Heterogeneity of T Cells in Mice with Systemic Lupus Erythematosus and Neuronal Inflammation
